Triglycerides
Ctenopharyngodon idella, Comparative Toxicogenomics Database, MeSH D014280

Effects on cell and tissue processes:
- [Copper Sulfate affects regulation of triglyceride metabolic process] which results in increased abundance of Triglycerides, in Hepatocytes (PMID 24854705)
- Sodium Selenite inhibits the reaction [[Copper Sulfate affects regulation of triglyceride metabolic process] which results in increased abundance of Triglycerides], in Hepatocytes (PMID 24854705)
